Relations of Homo sapiens ATP2C2 in HumanCyc, through Pathway Commons
The pairs below are inferred automatically from reactions and complexes. Any citations are for those, not for the pair itself.

ATP2C2 catalyses a step that follows the step catalysed by SLC24A1; SLC8A3 [PMID 10615129, 10767338, 15831496].
ATP2C2 catalyses a step that precedes the step catalysed by SLC24A1; SLC8A3.
ATP2C2 controls transport of the chemical calcium(2+) [PMID 10615129, 10767338, 15831496].